Curated chemical-gene interactions, Comparative Toxicogenomics Database
Organism: Daphnia magna

The compound results in increased expression of mRNA:
- AARS1, ACADL, AGA, AP1B1, AP1G1, ARPC4, CPA1, CRN, DNAJC3, EFTUD2, EIF3D, EIF4A, EPRS1, GANAB, HNRNPK, HSD17B12, HSP90AB1, ITPR1, LAMB1, LRP2, LSM4, MAGOH, MAN1, MCAT, NCBP1, NCKAP1, OSTC, PDE6D, PPIH, PRMT5, PSMB3, PSMD2, PSME4, RAP1B, SEC63, SEPSECS, SF3B3, UBC, VARS1, WBP11 (PMID 29287174)

The compound results in decreased expression of mRNA:
- LIPA (PMID 29287174)

Effects on cell and tissue processes:
- the compound results in increased negative regulation of multicellular organism growth, in Body Regions (PMID 29287174)

Compound: triphenyl phosphate (MeSH C005445)
